MNXR183256: reaction in the MetaNetX namespace

Reaction: UDP (MNXM1102128) + (Glc)1(Xyl)1(Ser)1 (MNXM174046) = UDP-alpha-D-xylose (MNXM1363954) + (Glc)1(Ser)1 (MNXM174045)
Not balanced or not checked.
Compounds:
- UDP (MNXM1102128; chebi:58223), C9H11N2O12P2, charge -3, SMILES O=C1C=CN([C@@H]2O[C@H](COP(=O)([O-])OP(=O)([O-])[O-])[C@@H](O)[C@H]2O)C(=O)N1
- (Glc)1(Xyl)1(Ser)1 (MNXM174046; seedM:cpd21652)
- UDP-alpha-D-xylose (MNXM1363954; chebi:57632), C14H20N2O16P2, charge -2, SMILES O=C1C=CN([C@@H]2O[C@H](COP(=O)([O-])OP(=O)([O-])O[C@H]3OC[C@@H](O)[C@H](O)[C@H]3O)[C@@H](O)[C@H]2O)C(=O)N1
- (Glc)1(Ser)1 (MNXM174045; seedM:cpd21737)

The same reaction in each source database:
- ModelSEED rxn39935: UDP-xylose + (Glc)1(Ser)1 = UDP + (Glc)1(Xyl)1(Ser)1
